Candidate Homo sapiens genes, from OCR of the figure and alias matching: MTOR, SMAD3, NUMB, RHOA, SMO, RAC1, SRC
Candidate Mus musculus genes, from OCR of the figure and alias matching: Mtor, Smad3, Numb, Rhoa, Smo, Rac1, Src

Caption: Non-canonical Hedgehog (Hh) signaling pathway. (A) SMO-independent GLI activation; (B) GLI-independent activation.
Paper: Hedgehog Pathway Inhibitors as Targeted Cancer Therapy and Strategies to Overcome Drug Resistance. Ngoc Minh Nguyen, et al. Int J Mol Sci. 2022 Feb;23(3):1733. PMC8835893, F2
Pathway figure: Hedgehog Pathway Inhibitors as Targeted Cancer Therapy and Strategies to Overcome Drug Resistance
